Regulon: CsoR regulon
Species: Corynebacterium kroppenstedtii DSM 44385
Database: RegPrecise 3
Biological process: Copper resistance
Effector: Copper ion, (Cu+)
Regulator family: CsoR
Regulator locus tag: ckrop_2047
Regulog: CsoR - Corynebacteriaceae
Regulator type: Transcription factor
Regulation mode: repressor
Size: 5 genes in 2 operons
Method: comparative genomics reconstruction; positions are relative to the first gene's start codon

Regulated operons:
- copZ-copA-csoR. Sites: ATACCCATGGGGGGTAT at -51 (score 6.1); ATACCCCAGGAGGGTAT at -17 (score 5.9). Genes: copZ (ckrop_2049): Copper insertion chaperone and transporter component; copA (ckrop_2048): Copper-translocating P-type ATPase (EC 3.6.3.4); csoR (ckrop_2047): Copper resistance transcriptional regulator CsoR, CsoR family.
- copY-copB. Site: ATACCCCCGGGGGGTAT at -65 (score 6.6). Genes: copY (ckrop_1942): Copper insertion chaperone and transporter component; copB (ckrop_1943): Copper-translocating P-type ATPase (EC 3.6.3.4).
